Rgs6 is Required for Adult Maintenance of Dopaminergic Neurons in the Ventral Substantia Nigra
Rgs6 is Required for Adult Maintenance of Dopaminergic Neurons in the Ventral Substantia Nigra. Panojot Bifsha, et al. PLoS Genet. 2014 Dec;10(12):e1004863. PMC4263397, F9

(A) Rgs6-dependent signaling pathways in vSNc mDA neurons control Pitx3 expression, which itself controls expression of Aldh1a1, TH, Fgf10, Vmat2 and Bdnf. Together, Rgs6 and Pitx3 define a survival pathway in these neurons. The dopamine receptor Drd2 may be a target of Rgs6 action and consistent with this hypothesis, expression of the dopamine transporter DAT is up-regulated in Rgs6−/− vSNc. (B) Schematic representation of major subsets of SNc mDA neurons present at different ages in midbrains of Rgs6 −/− mice showing progressive degeneration (small pale green) followed by loss of vSNc mDA neurons.

Candidate Homo sapiens genes, from OCR of the figure and alias matching: RGS6, ALDH1A1, PITX3, FGF10, BDNF, TH, NONO
